MNXR204390: reaction in the MetaNetX namespace

Reaction: carbamazepine N-glucuronide (MNXM1412505) [side 1] + H(+) (MNXM1) [side 1] + ADP (MNXM40333) [side 1] + phosphate (MNXM9) [side 1] = carbamazepine N-glucuronide (MNXM1412505) [side 2] + ATP (MNXM3) [side 1] + H2O (WATER) [side 1]
Mass and charge balanced. Transport between compartments.
Compounds:
- carbamazepine N-glucuronide (MNXM1412505; chebi:232973), C21H20N2O7, charge 0, SMILES O=C(O)[C@H]1OC(NC(=O)N2C3=CC=CC=C3C=CC3=CC=CC=C32)[C@H](O)[C@@H](O)[C@@H]1O
- H(+) (MNXM1; mnx:PROTON), H, charge 1, SMILES [H+]
- ADP (MNXM40333; chebi:456216), C10H12N5O10P2, charge -3, SMILES NC1=NC=NC2=C1N=CN2[C@@H]1O[C@H](COP(=O)([O-])OP(=O)([O-])[O-])[C@@H](O)[C@H]1O
- phosphate (MNXM9; chebi:43474), HO4P, charge -2, SMILES [H]OP(=O)([O-])[O-]
- ATP (MNXM3; chebi:30616), C10H12N5O13P3, charge -4, SMILES NC1=NC=NC2=C1N=CN2[C@@H]1O[C@H](COP(=O)([O-])OP(=O)([O-])OP(=O)([O-])[O-])[C@@H](O)[C@H]1O
- H2O (WATER; mnx:WATER), H2O, charge 0, SMILES [H]O[H]

The same reaction in each source database:
- VMH CBZ_GLCabc: Water [cytosol] + ATP [cytosol] + Carbamazepine Glucuronide [extracellular] => h [cytosol] + ADP [cytosol] + hydrogenphosphate [cytosol] + Carbamazepine Glucuronide [cytosol]
